L-valine biosynthesis in Alteromonas mediterranea (strain DSM 17117 / CIP 110805 / LMG 28347 / Deep ecotype)

Class: Amino-acid biosynthesis

Sub-pathway: L-valine from pyruvate
Step 2 of 4: Ketol-acid reductoisomerase (NADP(+)), gene ilvC (MADE_1020145), UniProt B4S1X4, EC 1.1.1.86
  (2R)-2,3-dihydroxy-3-methylbutanoate + NADP(+) = (2S)-2-acetolactate + NADPH + H(+) [RHEA:22068]
  (2R,3R)-2,3-dihydroxy-3-methylpentanoate + NADP(+) = (S)-2-ethyl-2-hydroxy-3-oxobutanoate + NADPH + H(+) [RHEA:13493]
  Cofactors: Mg(2+)
  Function: Involved in the biosynthesis of branched-chain amino acids (BCAA). Catalyzes an alkyl-migration followed by a ketol-acid reduction of (S)-2-acetolactate (S2AL) to yield (R)-2,3-dihydroxy-isovalerate. In the isomerase reaction, S2AL is rearranged via a Mg-dependent methyl migration to produce 3-hydroxy-3-methyl-2-ketobutyrate (HMKB). In the reductase reaction, this 2-ketoacid undergoes a metal-dependent reduction by NADPH to yield (R)-2,3-dihydroxy-isovalerate.
  Evidence for the pathway: by sequence model
